Il15 (MGI:MGI:103014)
Organism: Mus musculus
Type: Gene Ontology causal activity model

Annotated activities:
- Il15 has cytokine activity; occurs in natural killer cell [direct assay: PMID 14607906]
- Il15 has cytokine activity [mutant phenotype: PMID 10704459]
- Il15 acts causally upstream of or within lymph node development [mutant phenotype: PMID 10704459]
- Il15 acts causally upstream of or within positive regulation of T cell proliferation [mutant phenotype: PMID 10704459]
- Il15 acts causally upstream of or within cell maturation (results in maturation of natural killer cell) [genetic interaction: PMID 17318811]
- Il15 acts causally upstream of or within regulation of T cell differentiation [mutant phenotype: PMID 10704459]
- Il15 acts causally upstream of or within positive regulation of protein O-linked glycosylation (occurs in CD8-positive, alpha-beta memory T cell) [mutant phenotype: PMID 24509081]
- Il15 acts causally upstream of or within NK T cell proliferation [mutant phenotype: PMID 10704459]
- Il15 acts causally upstream of or within regulation of defense response to virus by host [mutant phenotype: PMID 10704459]
- Il15 acts causally upstream of or within positive regulation of immune response [mutant phenotype: PMID 10704459]
- Il15 acts causally upstream of or within positive regulation of natural killer cell differentiation [direct assay, genetic interaction: PMID 14607906, PMID 17318811]
- Il15 acts causally upstream of or within positive regulation of natural killer cell proliferation [direct assay: PMID 14607906]
- Il15 acts causally upstream of or within extrathymic T cell selection [mutant phenotype: PMID 10704459]
Other statements:
- Il15 (located in cytoplasm (part of decidua)) [direct assay: PMID 11737071]